Candidate Homo sapiens genes, from OCR of the figure and alias matching: NLRP3, TXNIP, MYD88, GSDMD

Caption: Targeting the nucleotide-binding oligomerization domain-like receptor family pyrin domain-containing 3 inflammasome pathway: Mechanisms and therapeutic inhibitors. NLRP3: Nucleotide-binding oligomerization domain-like receptor family pyrin domain-containing 3; IL: Interleukin; TLR: Toll-like receptor; NF-κB: Nuclear factor kappa-B; GSDMD: Gasdermin D; IL-1R: Interleukin-1 receptor; IL-18R: Interleukin-18 receptor; ASC: Adapter protein apoptosis-associated speck-like protein containing a CARD; ASO: Antisense oligonucleotide; siRNA: Small interfering RNA
Paper: Targeting pyroptosis in inflammatory bowel disease: A potentially effective therapeutic approach. Wei-Wei Dong, et al. World J Gastroenterol. 2025 Nov 21;31(43). PMC12678914, F4
Pathway figure: Targeting the nucleotide-binding oligomerization domain-like receptor family pyrin domain-containing 3 inflammasome pathway: Mechanisms and therapeutic inhibitors
